ST8SIA5, ST8 alpha-N-acetyl-neuraminide alpha-2,8-sialyltransferase 5 (Macaca mulatta)
============================================================

Lipid-related gene in the LIPID MAPS Proteome Database (LMP014924). Gene ID 696611. UniProt A2VBC1.

Synonyms: SIAT8E;
Alternate names: ST8 alpha-N-acetyl-neuraminide alpha-2,8-sialyltransferase 5; sialyltransferase 8E; Alpha-2,8-sialyltransferase 8E;
Map Location: chromosome:18
KEGG pathways: Glycosphingolipid biosynthesis - ganglio series; Glycosphingolipid biosynthesis, ganglio series, LacCer => GT3; Metabolic pathways
GO function: sialyltransferase activity (IEA)
GO process: protein glycosylation (IEA)
GO component: integral component of Golgi membrane (IEA)
Domains: Glycosyl transferase, family 29; Sialyltransferase